EC 1.3.1.57: phloroglucinol reductase

Reaction catalysed:
- dihydrophloroglucinol + NADP(+) = 1,3,5-trihydroxybenzene + NADPH
Comments:
- Involved in the gallate anaerobic degradation pathway in bacteria.
Class: Oxidoreductases (EC 1.-.-.-) > Acting on the CH-CH group of donors (EC 1.3.-.-) > With NAD(+) or NADP(+) as acceptor (EC 1.3.1.-)
Rhea reactions: dihydrophloroglucinol + NADP(+) = 1,3,5-trihydroxybenzene + NADPH (RHEA:10080)

Swiss-Prot proteins (1 in 1 organisms):
- Eubacterium oxidoreducens: SAMN02910417_01454 (P57793)
